Organism: Pseudomonas aeruginosa PAO1
Location: Cytoplasmic Membrane
General function: respiratory electron transport chain

Gene Ontology:
Component: membrane
Process: respiratory electron transport chain

Protein: hypothetical protein (PA2936)